One subsystem of iEcSMS35_1347, a genome-scale metabolic model of Escherichia coli SMS-3-5: 140 reactions and 77 genes.

- 2',3'-Cyclic UMP + H2O → 3 UMP + H+ in the periplasm. 2',3'-cyclic-nucleotide phosphodiesterase (UMP) (periplasm) (EC 3.1.4.16), encoded by cpdB.
- 3 UMP + H2O → Phosphate + Uridine in the periplasm. 3'-nucleotidase (UMP) (periplasm) (EC 3.1.3.6), encoded by cpdB.
- 2',3'-Cyclic CMP + H2O → 3 CMP + H+ in the periplasm. 2',3'-cyclic-nucleotide phosphodiesterase (CMP) (periplasm) (EC 3.1.4.16), encoded by cpdB.
- 3 CMP + H2O → Cytidine + Phosphate in the periplasm. 3'-nucleotidase (CMP) (periplasm) (EC 3.1.3.6), encoded by cpdB.
- 2',3'-Cyclic AMP + H2O → 3 AMP + H+ in the periplasm. 2',3'-cyclic-nucleotide phosphodiesterase (AMP) (periplasm) (EC 3.1.4.16), encoded by cpdB.
- 3 AMP + H2O → Adenosine + Phosphate in the periplasm. 3'-nucleotidase (AMP) (periplasm) (EC 3.1.3.6), encoded by cpdB.
- 2',3'-Cyclic GMP + H2O → Guanosine 3 phosphate + H+ in the periplasm. 2',3'-cyclic-nucleotide phosphodiesterase (GMP) (periplasm) (EC 3.1.4.16), encoded by cpdB.
- Guanosine 3 phosphate + H2O → Guanosine + Phosphate in the periplasm. 3'-nucleotidase (GMP) (periplasm) (EC 3.1.3.6), encoded by cpdB.
- AMP + ATP ⇌ 2 ADP in the cytosol. Adenylate kinase (EC 2.7.4.3), encoded by adk.
- AMP + GTP ⇌ ADP + GDP in the cytosol. Adentylate kinase (GTP) (EC 2.7.4.10, 2.7.4.4), encoded by adk.
- ATP → CAMP + Diphosphate in the cytosol. Adenylate cyclase (EC 4.6.1.1), encoded by cyaA.
- CAMP + H2O → AMP + H+ in the cytosol. 3',5'-cyclic-nucleotide phosphodiesterase (EC 3.1.4.53, 3.1.4.17), encoded by dos.
- ADPribose + H2O → AMP + 2 H+ + Alpha-D-Ribose 5-phosphate in the cytosol. ADPribose diphosphatase (EC 3.6.1.13), encoded by nudE or EcSMS35_3329.
- AMP + H2O → Adenine + Alpha-D-Ribose 5-phosphate in the cytosol. AMP nucleosidase (EC 3.2.2.4), encoded by amn.
- Adenine + H2O + H+ → Hypoxanthine + Ammonium in the cytosol. Adenine deaminase (EC 3.5.4.2), encoded by ade.
- H2O + Hypoxanthine + NAD+ → H+ + NADH + Xanthine in the cytosol. Hypoxanthine dehydrogenase (EC 1.17.1.4), encoded by xdhA and xdhB and xdhC.
- Phosphate + Xanthosine ⇌ Alpha-D-Ribose 1-phosphate + Xanthine in the cytosol. Purine-nucleoside phosphorylase (Xanthosine) (EC 2.4.2.1, 2.4.2.-), encoded by xapA.
- Adenosine + Phosphate ⇌ Adenine + Alpha-D-Ribose 1-phosphate in the cytosol. Purine-nucleoside phosphorylase (Adenosine) (EC 2.4.2.1), encoded by deoD.
- Adenine + 5-Phospho-alpha-D-ribose 1-diphosphate → AMP + Diphosphate in the cytosol. Adenine phosphoribosyltransferase (EC 2.4.2.8, 2.4.2.7), encoded by apt.
- Deoxyadenosine + Phosphate ⇌ 2-Deoxy-D-ribose 1-phosphate + Adenine in the cytosol. Purine-nucleoside phosphorylase (Deoxyadenosine) (EC 2.4.2.1), encoded by deoD.
- Deoxyuridine + Phosphate ⇌ 2-Deoxy-D-ribose 1-phosphate + Uracil in the cytosol. Deoxyuridine phosphorylase (EC 2.4.2.3, 2.4.2.1, 2.4.2.4, 2.4.2.2), encoded by deoA or deoD.
- Deoxyguanosine + Phosphate ⇌ 2-Deoxy-D-ribose 1-phosphate + Guanine in the cytosol. Purine-nucleoside phosphorylase (Deoxyguanosine) (EC 2.4.2.1, 2.4.2.4), encoded by xapA or deoD.
- Deoxyinosine + Phosphate ⇌ 2-Deoxy-D-ribose 1-phosphate + Hypoxanthine in the cytosol. Purine-nucleoside phosphorylase (Deoxyinosine) (EC 2.4.2.1, 2.4.2.4), encoded by xapA or deoD.
- Phosphate + Thymidine ⇌ 2-Deoxy-D-ribose 1-phosphate + Thymine in the cytosol. Thymidine phosphorylase (EC 2.4.2.4, 2.4.2.2), encoded by deoA.
- Hypoxanthine + 5-Phospho-alpha-D-ribose 1-diphosphate → IMP + Diphosphate in the cytosol. Hypoxanthine phosphoribosyltransferase (Hypoxanthine) (EC 2.4.2.8), encoded by gpt or hpt.
- H2O + IMP → Inosine + Phosphate in the cytosol. 5'-nucleotidase (IMP) (EC 3.1.3.5, 3.1.3.99), encoded by surE.
- H2O + Inosine → Hypoxanthine + D-Ribose in the cytosol. Inosine hydrolase (EC 3.2.2.8, 3.2.2.2, 3.2.2.1), encoded by rihC.
- Inosine + Phosphate ⇌ Hypoxanthine + Alpha-D-Ribose 1-phosphate in the cytosol. Purine-nucleoside phosphorylase (Inosine) (EC 2.4.2.15, 2.4.2.1), encoded by xapA or deoD.
- Guanosine + Phosphate ⇌ Guanine + Alpha-D-Ribose 1-phosphate in the cytosol. Purine-nucleoside phosphorylase (Guanosine) (EC 2.4.2.15, 2.4.2.1), encoded by xapA or deoD.
- Guanine + H2O + H+ → Ammonium + Xanthine in the cytosol. Guanine deaminase (EC 3.5.4.3), encoded by guaD.
- H2O + NAD+ + Xanthine → H+ + NADH + Urate in the cytosol. Xanthine dehydrogenase (EC 1.17.1.4), encoded by xdhA and xdhB and xdhC.
- 5-Phospho-alpha-D-ribose 1-diphosphate + Xanthine → Diphosphate + Xanthosine 5'-phosphate in the cytosol. Xanthine phosphoribosyltransferase (EC 2.4.2.8, 2.4.2.22), encoded by gpt.
- H2O + Xanthosine 5'-phosphate → Phosphate + Xanthosine in the cytosol. 5'-nucleotidase (XMP) (EC 3.1.3.5), encoded by surE.
- H2O + Xanthosine → D-Ribose + Xanthine in the cytosol. Xanthosine hydrolase (EC 3.2.2.1), encoded by rihC.
- Guanine + 5-Phospho-alpha-D-ribose 1-diphosphate → GMP + Diphosphate in the cytosol. Guanine phosphoribosyltransferase (EC 2.4.2.8, 2.4.2.7, 2.4.2.22), encoded by gpt or hpt.
- ATP + GMP ⇌ ADP + GDP in the cytosol. Guanylate kinase (GMP:ATP) (EC 2.7.4.8), encoded by gmk.
- GMP + H2O → Guanosine + Phosphate in the cytosol. 5'-nucleotidase (GMP) (EC 3.1.3.5), encoded by surE.
- ATP + Guanosine → ADP + GMP + H+ in the cytosol. Guanosine kinase (EC 2.7.1.73), encoded by gsk.
- Phosphate + Uridine ⇌ Alpha-D-Ribose 1-phosphate + Uracil in the cytosol. Pyrimidine-nucleoside phosphorylase (uracil) (EC 2.4.2.3, 2.4.2.2), encoded by udp.
- 5,6-dihydrouracil + NAD+ ⇌ H+ + NADH + Uracil in the cytosol. Dihydrouracil dehydrogenase (NAD) (EC 1.3.1.1), encoded by EcSMS35_2294 and EcSMS35_2293.
- H+ + NADH + O2 + Uracil → NAD+ + Ureidoacrylate peracid in the cytosol. Pyrimidine oxygenase, encoded by EcSMS35_2113 and EcSMS35_2118.
- H2O + Ureidoacrylate peracid → Carbamate + H+ + Peroxyaminoacrylate in the cytosol. Peroxyureidoacrylate hydrolase (EC 3.5.1.110), encoded by EcSMS35_2114.
- Carbamate + 2 H+ → CO2 + Ammonium in the cytosol. Carbamate deaminase (EC 4.2.1.104, 3.5.1.110), spontaneous (no gene).
- NADH + Peroxyaminoacrylate → 3-Aminoacrylate + H2O + NAD+ in the cytosol. Peroxyaminoacrylate reductase, encoded by EcSMS35_2115.
- 3-Aminoacrylate + H2O + H+ → Malonate semialdehyde + Ammonium in the cytosol. 3-aminoacrylate hydrolase (EC 3.5.1.-), encoded by EcSMS35_2116.
- H+ + Malonate semialdehyde + NADPH → 3-Hydroxypropanoate + NADP+ in the cytosol. Malonic semialdehyde reductase (EC 1.1.1.298, 1.1.1.-), encoded by EcSMS35_2117 or EcSMS35_1626.
- 5-Phospho-alpha-D-ribose 1-diphosphate + Uracil → Diphosphate + UMP in the cytosol. Uracil phosphoribosyltransferase (EC 2.4.2.9), encoded by upp.
- H2O + UMP → Phosphate + Uridine in the cytosol. 5'-nucleotidase (UMP) (EC 3.1.3.5), encoded by surE or yjjG.
- GTP + Uridine → GDP + H+ + UMP in the cytosol. Uridine kinase (GTP:Uridine) (EC 2.7.1.48), encoded by udk.
- ATP + UMP ⇌ ADP + UDP in the cytosol. UMP kinase (EC 2.7.4.4, 2.7.4.22, 2.7.4.14), encoded by cmk or pyrH.
- ATP + Inosine → ADP + H+ + IMP in the cytosol. Insosine kinase (EC 2.7.1.73), encoded by gsk.
- 2 ATP + H+ → P1,P4-Bis(5'-adenosyl) tetraphosphate + Diphosphate in the cytosol. Ap4A synthetase (EC 2.7.7), encoded by lysS.
- P1,P4-Bis(5'-adenosyl) tetraphosphate + H2O → 2 ADP + 2 H+ in the cytosol. Ap4A hydrolase (EC 3.6.1.41), encoded by EcSMS35_0053.
- P1,P5-Bis(5'-adenosyl) pentaphosphate + H2O → ADP + ATP + 2 H+ in the cytosol. Ap5A hydrolase (EC 3.6.1.61), encoded by EcSMS35_0053.
- CMP + H2O → Cytosine + Alpha-D-Ribose 5-phosphate in the cytosol. CMP nucleosidase (EC 3.2.2.10), no gene assigned.
- Cytosine + H2O + H+ → Ammonium + Uracil in the cytosol. Cytosine deaminase (EC 3.5.4.1), encoded by codA.
- ATP + CMP ⇌ ADP + CDP in the cytosol. Cytidylate kinase (CMP) (EC 2.7.4.25, 2.7.4.14), encoded by cmk.
- ATP + CDP ⇌ ADP + CTP in the cytosol. Nucleoside-diphosphate kinase (ATP:CDP) (EC 2.7.4.6), encoded by ndk or adk.
- CTP + H2O → CMP + H+ + Diphosphate in the cytosol. Nucleoside triphosphate pyrophosphorylase (ctp) (EC 3.6.1.8, 3.6.1.9, 3.6.1.65), encoded by nudG or EcSMS35_2919.
- CTP + H2O → CDP + H+ + Phosphate in the cytosol. Nucleoside-triphosphatase (CTP) (EC 3.6.1.5, 3.6.1.15), encoded by rsgA.
- CDP + Reduced thioredoxin → DCDP + H2O + Oxidized thioredoxin in the cytosol. Ribonucleoside-diphosphate reductase (CDP) (EC 1.17.4.1), encoded by ((nrdA and nrdB) and trx) or ((nrdA and nrdB) and EcSMS35_2735).
- ATP + DCMP ⇌ ADP + DCDP in the cytosol. Cytidylate kinase (dCMP) (EC 2.7.4.13, 2.7.4.14, 2.7.4.25), encoded by cmk.
- ATP + DCDP ⇌ ADP + DCTP in the cytosol. Nucleoside-diphosphate kinase (ATP:dCDP) (EC 2.7.4.6), encoded by adk or ndk.
- DCTP + H2O + H+ → DUTP + Ammonium in the cytosol. DCTP deaminase (EC 3.5.4.13), encoded by dcd.
- DUTP + H2O → DUMP + H+ + Diphosphate in the cytosol. DUTP diphosphatase (EC 3.6.1.-, 3.6.1.23, 3.6.1.9), encoded by dut or EcSMS35_2405.
- DUMP + H2O → Deoxyuridine + Phosphate in the cytosol. 5'-nucleotidase (dUMP) (EC 3.1.3.5, 3.1.3.89), encoded by yfbR or surE or yjjG.
- ATP + Deoxyuridine → ADP + DUMP + H+ in the cytosol. Deoxyuridine kinase (ATP:Deoxyuridine) (EC 2.7.1.145, 2.7.1.21), encoded by tdk.
- DUMP + 5,10-Methylenetetrahydrofolate → 7,8-Dihydrofolate + DTMP in the cytosol. Thymidylate synthase (EC 2.1.1.45), encoded by thyA.
- ATP + DTMP ⇌ ADP + DTDP in the cytosol. DTMP kinase (EC 2.7.4.13, 2.7.4.12, 2.7.4.9), encoded by tmk.
- ATP + DTDP ⇌ ADP + DTTP in the cytosol. Nucleoside-diphosphate kinase (ATP:dTDP) (EC 2.7.4.6), encoded by adk or ndk.
- DTTP + H2O → DTMP + H+ + Diphosphate in the cytosol. Nucleoside triphosphate pyrophosphorylase (dttp) (EC 3.6.1.19, 3.6.1.9), encoded by EcSMS35_2919 or EcSMS35_2405.
- DTMP + H2O → Phosphate + Thymidine in the cytosol. 5'-nucleotidase (dTMP) (EC 3.1.3.35, 3.1.3.89, 3.1.3.5), encoded by yfbR or surE or yjjG.
- ATP + Thymidine → ADP + DTMP + H+ in the cytosol. Thymidine kinase (ATP:thymidine) (EC 2.7.1.145, 2.7.1.21), encoded by tdk.
- ATP + DUMP ⇌ ADP + DUDP in the cytosol. Uridylate kinase (dUMP) (EC 2.7.4.13, 2.7.4.4, 2.7.4.9), encoded by pyrH.
- ATP + DUDP ⇌ ADP + DUTP in the cytosol. Nucleoside-diphosphate kinase (ATP:dUDP) (EC 2.7.4.6), encoded by ndk or adk.
- DCTP + H2O → DCMP + H+ + Diphosphate in the cytosol. Nucleoside triphosphate pyrophosphorylase (dctp) (EC 3.6.1.9, 3.6.1.12, 3.6.1.65), encoded by EcSMS35_2919 or EcSMS35_2405 or nudG.
- DCMP + H2O → Deoxycytidine + Phosphate in the cytosol. 5'-nucleotidase (dCMP) (EC 3.1.3.5, 3.1.3.89), encoded by surE or yfbR.
- Deoxycytidine + H2O + H+ → Deoxyuridine + Ammonium in the cytosol. Deoxycytidine deaminase (EC 3.5.4.5), encoded by cdd.
- CDP + Glutaredoxin (reduced) → DCDP + Glutaredoxin (oxidized) + H2O in the cytosol. Ribonucleoside-diphosphate reductase (CDP) (glutaredoxin), encoded by (grxA and (nrdE and nrdF)) or (grxC and (nrdE and nrdF)) or (EcSMS35_1544 and (nrdE and nrdF)) or (grxB and (nrdE and nrdF)).
- CTP + 2 Flavodoxin reduced + 2 H+ → DCTP + 2 Flavodoxin semi oxidized + H2O in the cytosol. Ribonucleoside-triphosphate reductase (CTP) (flavodoxin), encoded by (fldA and fpr and nrdD and nrdG) or (fldB and fpr and nrdD and nrdG) or (fldA and nrdD) or (fldB and nrdD).
- ATP + H2O + H+ → ITP + Ammonium in the cytosol. ATP amine hydrolysis (spontaneous) (EC 3.5.4.17, 3.5.4.18), spontaneous (no gene).
- AMP + ITP ⇌ ADP + IDP in the cytosol. Adentylate kinase (ITP), encoded by adk.
- H2O + ITP → H+ + IDP + Phosphate in the cytosol. Nucleoside-triphosphatase (ITP) (EC 3.6.1.5), encoded by rsgA or EcSMS35_4944.
- H2O + ITP → H+ + IMP + Diphosphate in the cytosol. Nucleoside triphosphate pyrophosphorylase (itp) (EC 3.6.1.8, 3.6.1.-, 3.6.1.9), encoded by rdgB.
- GTP + H2O + H+ → Ammonium + XTP in the cytosol. GTP amine hydrolysis (spontaneous), spontaneous (no gene).
- H2O + XTP → H+ + Phosphate + XDP in the cytosol. Nucleoside-triphosphatase (XTP) (EC 3.6.1), encoded by EcSMS35_4944.
- H2O + XTP → H+ + Diphosphate + Xanthosine 5'-phosphate in the cytosol. Nucleoside triphosphate pyrophosphorylase (xtp) (EC 3.6.1.66, 3.6.1.-), encoded by rdgB.
- GTP → 3',5'-Cyclic GMP + Diphosphate in the cytosol. Guanylate cyclase (EC 4.6.1.2, 4.6.1.1), no gene assigned.
- 3',5'-Cyclic GMP + H2O → GMP + H+ in the cytosol. 3',5'-cyclic-nucleotide phosphodiesterase (EC 3.1.4.35, 3.1.4.17), encoded by dos.
- ATP + H+ + Nicotinate D-ribonucleotide ⇌ Deamino-NAD+ + Diphosphate in the cytosol. Nicotinate-nucleotide adenylyltransferase (EC 2.7.7.18, 2.7.7.1), encoded by nadD.
- ATP + GDP ⇌ ADP + GTP in the cytosol. Nucleoside-diphosphate kinase (ATP:GDP) (EC 2.7.4.6), encoded by adk or ndk.
- ATP + UDP ⇌ ADP + UTP in the cytosol. Nucleoside-diphosphate kinase (ATP:UDP) (EC 2.7.4.6), encoded by adk or ndk.
- H2O + UTP → H+ + Diphosphate + UMP in the cytosol. Nucleoside triphosphate pyrophosphorylase (utp) (EC 3.6.1.8, 3.6.1.9), encoded by EcSMS35_2919.
- 2 Flavodoxin reduced + 2 H+ + UTP → DUTP + 2 Flavodoxin semi oxidized + H2O in the cytosol. Ribonucleoside-triphosphate reductase (UTP) (flavodoxin), encoded by (fldA and fpr and nrdD and nrdG) or (fldB and fpr and nrdD and nrdG) or (fldA and nrdD) or (fldB and nrdD).
- H2O + Xanthosine 5'-phosphate → Phosphate + Xanthosine in the periplasm. 5'-nucleotidase (XMP) (EC 3.1.3.5), encoded by ushA or aphA.
- H2O + IMP → Inosine + Phosphate in the periplasm. 5'-nucleotidase (IMP) (EC 3.1.3.5, 3.1.3.99), encoded by ushA or aphA.
- DIMP C10H12N4O7P + H2O → Deoxyinosine + Phosphate in the periplasm. 5'-nucleotidase (dIMP) (periplasm), encoded by ushA or aphA.
- DUMP + H2O → Deoxyuridine + Phosphate in the periplasm. 5'-nucleotidase (dUMP) (EC 3.1.3.5, 3.1.3.89), encoded by ushA or aphA.
- H2O + UMP → Phosphate + Uridine in the periplasm. 5'-nucleotidase (UMP) (EC 3.1.3.5), encoded by ushA or aphA.
- P1,P4-Bis(5'-guanosyl) tetraphosphate + H2O → 2 GDP + 2 H+ in the cytosol. Gp4G hydrolase, encoded by EcSMS35_0053.
- DCMP + H2O → Deoxycytidine + Phosphate in the periplasm. 5'-nucleotidase (dCMP) (EC 3.1.3.5, 3.1.3.89), encoded by ushA or aphA.
- CMP + H2O → Cytidine + Phosphate in the cytosol. 5'-nucleotidase (CMP) (EC 3.1.3.5, 3.1.3.91), encoded by surE.
- Cytidine + H2O + H+ → Ammonium + Uridine in the cytosol. Cytidine deaminase (EC 3.5.4.5), encoded by cdd.
- Cytidine + GTP → CMP + GDP + H+ in the cytosol. Cytidine kinase (GTP) (EC 2.7.1.48, 2.7.1.213), encoded by udk.
- CMP + H2O → Cytidine + Phosphate in the periplasm. 5'-nucleotidase (CMP) (EC 3.1.3.5, 3.1.3.91), encoded by ushA or aphA.
- DTMP + H2O → Phosphate + Thymidine in the periplasm. 5'-nucleotidase (dTMP) (EC 3.1.3.35, 3.1.3.89, 3.1.3.5), encoded by ushA or aphA.
- DAMP + H2O → Deoxyadenosine + Phosphate in the periplasm. 5'-nucleotidase (dAMP) (EC 3.1.3.5, 3.1.3.89), encoded by ushA or aphA.
- AMP + H2O → Adenosine + Phosphate in the cytosol. 5'-nucleotidase (AMP) (EC 3.1.3.5), encoded by surE.
- Adenosine + H2O + H+ → Inosine + Ammonium in the cytosol. Adenosine deaminase (EC 3.5.4.4), encoded by add.
- Adenosine + ATP → ADP + AMP + H+ in the cytosol. Adenosine kinase (EC 2.7.1.74, 2.7.1.20), encoded by adk.
- AMP + H2O → Adenosine + Phosphate in the periplasm. 5'-nucleotidase (AMP) (EC 3.1.3.5), encoded by ushA or aphA.
- GTP + H2O → GMP + H+ + Diphosphate in the cytosol. Nucleoside triphosphate pyrophosphorylase (gtp) (EC 3.6.1.8, 3.6.1.-, 3.6.1.9), encoded by mutT or EcSMS35_2919.
- DGMP + H2O → Deoxyguanosine + Phosphate in the periplasm. 5'-nucleotidase (dGMP) (EC 3.1.3.5, 3.1.3.89), encoded by ushA or aphA.
- GMP + H2O → Guanosine + Phosphate in the periplasm. 5'-nucleotidase (GMP) (EC 3.1.3.5), encoded by ushA or aphA.
- ATP + H2O → AMP + H+ + Diphosphate in the cytosol. Nucleoside triphosphate pyrophosphorylase (atp) (EC 3.6.1.8, 3.6.1.9), encoded by EcSMS35_2919.
- GTP + H2O → GDP + H+ + Phosphate in the cytosol. Nucleoside-triphosphatase (GTP) (EC 3.6.1.5, 3.6.5.5, 3.6.1.15, 3.6.5.3, 3.6.5.1, 3.6.5.2, 3.6.5.6, 3.6.5.4), encoded by rsgA.
- GTP + H2O → GDP + H+ + Phosphate in the periplasm. Nucleoside-triphosphatase (GTP) (periplasm) (EC 3.6.1.5, 3.6.5.5, 3.6.1.15, 3.6.5.3, 3.6.5.1, 3.6.5.2, 3.6.5.6, 3.6.5.4), encoded by appA.
- GTP + H2O → Guanosine + Inorganic triphosphate in the cytosol. Nucleoside triphosphate tripolyhydrolase, encoded by dgt.
- ADP + Reduced thioredoxin → DADP + H2O + Oxidized thioredoxin in the cytosol. Ribonucleoside-diphosphate reductase (ADP) (EC 1.17.4.1), encoded by ((nrdA and nrdB) and EcSMS35_2735) or ((nrdA and nrdB) and trx).
- ATP + DAMP ⇌ ADP + DADP in the cytosol. Deoxyadenylate kinase (EC 2.7.4.11, 2.7.4.13, 2.7.4.3), encoded by adk.
- ATP + DADP ⇌ ADP + DATP in the cytosol. Nucleoside-diphosphate kinase (ATP:dADP) (EC 2.7.4.6), encoded by adk or ndk.
- DATP + H2O + H+ → DITP(4-) + Ammonium in the cytosol. DATP amine hydrolysis (spontaneous), spontaneous (no gene).
- DITP(4-) + H2O → DIDP; 2'-deoxyinosine-5'-diphosphate(3-) + H+ + Phosphate in the cytosol. Nucleoside-triphosphatase (dITP), encoded by EcSMS35_4944.
- DITP(4-) + H2O → DIMP C10H12N4O7P + H+ + Diphosphate in the cytosol. Nucleoside triphosphate pyrophosphorylase (ditp) (EC 3.6.1.66, 3.6.1.-), encoded by rdgB.
- DIMP C10H12N4O7P + H2O → Deoxyinosine + Phosphate in the cytosol. 5'-nucleotidase (dIMP), encoded by yfbR or surE.
- DATP + H2O → DAMP + H+ + Diphosphate in the cytosol. Nucleoside triphosphate pyrophosphorylase (datp) (EC 3.6.1.19, 3.6.1.9), encoded by EcSMS35_2919 or nudB.
- DAMP + H2O → Deoxyadenosine + Phosphate in the cytosol. 5'-nucleotidase (dAMP) (EC 3.1.3.5, 3.1.3.89), encoded by yfbR or surE.
- Deoxyadenosine + H2O + H+ → Deoxyinosine + Ammonium in the cytosol. Deoxyadenosine deaminase (EC 3.5.4.4), encoded by add.
- ADP + Glutaredoxin (reduced) → DADP + Glutaredoxin (oxidized) + H2O in the cytosol. Ribonucleoside-diphosphate reductase (ADP) (glutaredoxin), encoded by (grxB and (nrdE and nrdF)) or (grxC and (nrdE and nrdF)) or (EcSMS35_1544 and (nrdE and nrdF)) or (grxA and (nrdE and nrdF)).
- GDP + Reduced thioredoxin → DGDP + H2O + Oxidized thioredoxin in the cytosol. Ribonucleoside-diphosphate reductase (GDP) (EC 1.17.4.1), encoded by ((nrdA and nrdB) and trx) or ((nrdA and nrdB) and EcSMS35_2735).
- ATP + DGMP ⇌ ADP + DGDP in the cytosol. Deoxyguanylate kinase (dGMP:ATP) (EC 2.7.4.13, 2.7.4.12, 2.7.4.8), encoded by gmk.
- ATP + DGDP ⇌ ADP + DGTP in the cytosol. Nucleoside-diphosphate kinase (ATP:dGDP) (EC 2.7.4.6), encoded by adk or ndk.
- DGTP + H2O → Deoxyguanosine + Inorganic triphosphate in the cytosol. Nucleoside triphosphate tripolyhydrolase (EC 3.1.5.1), encoded by dgt.
- DGTP + H2O → DGMP + H+ + Diphosphate in the cytosol. Nucleoside triphosphate pyrophosphorylase (dgtp) (EC 3.6.1.-, 3.6.1.19, 3.6.1.9), encoded by mutT or EcSMS35_2919.
- DGMP + H2O → Deoxyguanosine + Phosphate in the cytosol. 5'-nucleotidase (dGMP) (EC 3.1.3.5, 3.1.3.89), encoded by yfbR or surE.
- GDP + Glutaredoxin (reduced) → DGDP + Glutaredoxin (oxidized) + H2O in the cytosol. Ribonucleoside-diphosphate reductase (GDP) (glutaredoxin), encoded by (grxA and (nrdE and nrdF)) or (grxC and (nrdE and nrdF)) or (grxB and (nrdE and nrdF)) or (EcSMS35_1544 and (nrdE and nrdF)).
- Reduced thioredoxin + UDP → DUDP + H2O + Oxidized thioredoxin in the cytosol. Ribonucleoside-diphosphate reductase (UDP) (EC 1.17.4.1), encoded by ((nrdA and nrdB) and trx) or ((nrdA and nrdB) and EcSMS35_2735).
- Glutaredoxin (reduced) + UDP → DUDP + Glutaredoxin (oxidized) + H2O in the cytosol. Ribonucleoside-diphosphate reductase (UDP) (glutaredoxin), encoded by (grxA and (nrdE and nrdF)) or (grxB and (nrdE and nrdF)) or (grxC and (nrdE and nrdF)) or (EcSMS35_1544 and (nrdE and nrdF)).
- ATP + 2 Flavodoxin reduced + 2 H+ → DATP + 2 Flavodoxin semi oxidized + H2O in the cytosol. Ribonucleoside-triphosphate reductase (ATP) (flavodoxin), encoded by (fldA and fpr and nrdD and nrdG) or (fldB and fpr and nrdD and nrdG) or (fldA and nrdD) or (fldB and nrdD).
- 2 Flavodoxin reduced + GTP + 2 H+ → DGTP + 2 Flavodoxin semi oxidized + H2O in the cytosol. Ribonucleoside-triphosphate reductase (GTP) (flavodoxin), encoded by (fldA and fpr and nrdD and nrdG) or (fldB and fpr and nrdD and nrdG) or (fldA and nrdD) or (fldB and nrdD).

Subsystem: Nucleotide Salvage Pathway